MNXR123528: C87-trans-keto-mycolate O-mycolyltransferase

Reaction: 6-O-trans-keto-mycolyl-beta-D-mannopyranosyl-1-phosphoheptaprenol (MNXM10386) + polyketide synthase PKS13 (MNXM145874) = a C87-trans-keto-mycolate-[pks13] (MNXM10862) + D-mannopyranosyl-1-phosphoheptaprenol (MNXM3574)
Not balanced or not checked.

The same reaction in each source database:
- MetaCyc RXN1G-292 (C87-trans-keto-mycolate O-mycolyltransferase): a C87-trans-keto-mycolate-[pks13] + D-mannopyranosyl-1-phosphoheptaprenol => 6-O-trans-keto-mycolyl-beta-D-mannopyranosyl-1-phosphoheptaprenol + polyketide synthase PKS13
